N-terminal methionine N(alpha)-acetyltransferase NatE
Rhea reaction RHEA:50576

Enzyme classification: EC 2.3.1.258, N-terminal methionine N(alpha)-acetyltransferase NatE
Equation: N-terminal L-methionyl-L-threonyl-[protein] + acetyl-CoA = N-terminal N(alpha)-acetyl-L-methionyl-L-threonyl-[protein] + CoA + H(+)
Left side:
- N-terminal L-methionyl-L-threonyl-[protein]: GENERIC:12732; reactive part N-terminal L-methionyl-L-threonine residue (CHEBI:133405)
- acetyl-CoA [acetyl-CoA(4−)]: CHEBI:57288; formula C23H34N7O17P3S, charge -4; SMILES CC(=O)SCCNC(=O)CCNC(=O)[C@H](O)C(C)(C)COP(=O)([O-])OP(=O)([O-])OC[C@H]1O[C@@H](n2cnc3c(N)ncnc32)[C@H](O)[C@@H]1OP(=O)([O-])[O-]
Right side:
- N-terminal N(alpha)-acetyl-L-methionyl-L-threonyl-[protein]: GENERIC:12733; reactive part N-terminal N(alpha)-acetyl-L-methionyl-L-threonine residue (CHEBI:133404)
- CoA [coenzyme A(4−)]: CHEBI:57287; formula C21H32N7O16P3S, charge -4; SMILES CC(C)(COP(=O)([O-])OP(=O)([O-])OC[C@H]1O[C@@H](n2cnc3c(N)ncnc32)[C@H](O)[C@@H]1OP(=O)([O-])[O-])[C@@H](O)C(=O)NCCC(=O)NCCS
- H(+) [hydron]: CHEBI:15378; formula H, charge 1; SMILES [H+]
Reaction SMILES (left to right): *C(=O)[C@@H](NC(=O)[C@@H]([NH3+])CCSC)[C@@H](C)O.CC(=O)SCCNC(=O)CCNC(=O)[C@H](O)C(C)(C)COP(=O)([O-])OP(=O)([O-])OC[C@H]1O[C@@H](N2C=NC3=C2N=CN=C3N)[C@H](O)[C@@H]1OP(=O)([O-])[O-]>>*C(=O)[C@@H](NC(=O)[C@H](CCSC)NC(C)=O)[C@@H](C)O.CC(C)(COP(=O)([O-])OP(=O)([O-])OC[C@H]1O[C@@H](N2C=NC3=C2N=CN=C3N)[C@H](O)[C@@H]1OP(=O)([O-])[O-])[C@@H](O)C(=O)NCCC(=O)NCCS.[H+]
Status: approved, chemically balanced.
Gene Ontology function: GO:0120518 protein N-terminal-methionine acetyltransferase activity
Cross-references: MetaCyc RXN-17871
Specific form of: N-terminal L-methionyl-[protein] + acetyl-CoA = N-terminal N(alpha)-acetyl-L-methionyl-[protein] + CoA + H(+) (RHEA:75239)

Enzymes curated in Swiss-Prot (10 proteins, 10 organisms):
- Homo sapiens (Human): NAA50, N-alpha-acetyltransferase 50 (Q9GZZ1; experimental; PMID:19744929, PMID:21900231, PMID:22311970, PMID:27484799)
- Mycobacterium tuberculosis (strain ATCC 25618 / H37Rv): rimI, N-alpha-acetyltransferase RimI (I6YG32; experimental; PMID:27353550)
- Saccharomyces cerevisiae (strain ATCC 204508 / S288c) (Baker's yeast): NAT5, N-alpha-acetyltransferase NAT5 (Q08689; experimental; PMID:25886145)
- Bos taurus (Bovine): NAA50, N-alpha-acetyltransferase 50 (Q0IIJ0; by similarity)
- Danio rerio (Zebrafish) (Brachydanio rerio): naa50, N-alpha-acetyltransferase 50 (Q6DBY2; by similarity)
- Drosophila melanogaster (Fruit fly): san, Probable N-acetyltransferase san (Q9NHD5; by similarity)
- Mus musculus (Mouse): Naa50, N-alpha-acetyltransferase 50 (Q6PGB6; by similarity)
- Pongo abelii (Sumatran orangutan) (Pongo pygmaeus abelii): NAA50, N-alpha-acetyltransferase 50 (Q5RF28; by similarity)
- Xenopus laevis (African clawed frog): naa50, N-alpha-acetyltransferase 50 (Q6GP53; by similarity)
- Xenopus tropicalis (Western clawed frog) (Silurana tropicalis): naa50, N-alpha-acetyltransferase 50 (Q5XGA9; by similarity)

Literature: PMID:18801358, PMID:17502424, PMID:19744929, PMID:25886145, PMID:27353550
